GNA15-P2RY2 complex
Homo sapiens, CORUM

Hematopoietic cells uniquely express G(alpha16), a G protein alpha-subunit of the G(q)-type. G(alpha16) is obligatory for P2Y2 receptor-dependent Ca2+-mobilization in human erythroleukemia cells and induces hematopoietic cell differentiation (PMID: 15763429).

Functions: G protein-coupled receptor signaling pathway; calcium-mediated signaling; G protein-coupled purinergic nucleotide receptor signaling pathway; purinergic nucleotide receptor signaling pathway
Cell line: K562 cells
Purification: fluorescent resonance energy transfer
Reference: PMID 15763429

Subunits (2):
- GNA15 (G protein subunit alpha 15): Guanine nucleotide-binding protein subunit alpha-15
- P2RY2 (purinergic receptor P2Y2): P2Y purinoceptor 2
